MNXR170194: reaction in the MetaNetX namespace

Reaction: dTDP-4-formamido-4,6-dideoxy-alpha-D-glucose (MNXM1100455) + (6S)-5,6,7,8-tetrahydrofolate (MNXM1103936) + H(+) (MNXM1) = (6R)-10-formyltetrahydrofolate (MNXM1102376) + dTDP-4-amino-4,6-dideoxy-alpha-D-glucose (MNXM114266)
Mass and charge balanced.
Compounds:
- dTDP-4-formamido-4,6-dideoxy-alpha-D-glucose (MNXM1100455; chebi:138034), C17H25N3O15P2, charge -2, SMILES CC1=CN([C@H]2C[C@H](O)[C@@H](COP(=O)([O-])OP(=O)([O-])O[C@H]3O[C@H](C)[C@@H](NC=O)[C@H](O)[C@H]3O)O2)C(=O)NC1=O
- (6S)-5,6,7,8-tetrahydrofolate (MNXM1103936; chebi:57453), C19H21N7O6, charge -2, SMILES NC1=NC2=C(N[C@@H](CNC3=CC=C(C(=O)N[C@@H](CCC(=O)[O-])C(=O)[O-])C=C3)CN2)C(=O)N1
- H(+) (MNXM1; mnx:PROTON), H, charge 1, SMILES [H+]
- (6R)-10-formyltetrahydrofolate (MNXM1102376; chebi:195366), C20H21N7O7, charge -2, SMILES NC1=NC2=C(N[C@@H](CN(C=O)C3=CC=C(C(=O)N[C@@H](CCC(=O)[O-])C(=O)[O-])C=C3)CN2)C(=O)N1
- dTDP-4-amino-4,6-dideoxy-alpha-D-glucose (MNXM114266; chebi:68501), C16H26N3O14P2, charge -1, SMILES CC1=CN([C@H]2C[C@H](O)[C@@H](COP(=O)([O-])OP(=O)([O-])O[C@H]3O[C@H](C)[C@@H]([NH3+])[C@H](O)[C@H]3O)O2)C(=O)NC1=O

The same reaction in each source database:
- Rhea 54032: dTDP-4-amino-4,6-dideoxy-alpha-D-glucose + (6R)-10-formyltetrahydrofolate = dTDP-4-formamido-4,6-dideoxy-alpha-D-glucose + (6S)-5,6,7,8-tetrahydrofolate + H(+)
